L-leucine biosynthesis in Salinibacter ruber (strain DSM 13855 / M31)

Class: Amino-acid biosynthesis

Sub-pathway: L-leucine from 3-methyl-2-oxobutanoate
Step 2 of 4: 3-isopropylmalate dehydratase large subunit, gene leuC (SRU_2150), UniProt Q2S0M6, EC 4.2.1.33
  (2R,3S)-3-isopropylmalate = (2S)-2-isopropylmalate [RHEA:32287]
  Cofactors: [4Fe-4S] cluster
  Function: Catalyzes the isomerization between 2-isopropylmalate and 3-isopropylmalate, via the formation of 2-isopropylmaleate.
  Evidence for the pathway: by sequence model
Step 3 of 4: 3-isopropylmalate dehydrogenase, gene leuB (SRU_2148), UniProt Q2S0M8, EC 1.1.1.85
  (2R,3S)-3-isopropylmalate + NAD(+) = 4-methyl-2-oxopentanoate + CO2 + NADH [RHEA:32271]
  Cofactors: Mg(2+), Mn(2+)
  Location: Cytoplasm
  Evidence for the pathway: by sequence model
